One subsystem of Escherichia_coli_MG1655_HMOs (BioModels MODEL2405300001), a genome-scale metabolic model of Escherichia coli: 987 reactions and 596 genes (part 6 of 8).
The model assigns no subsystems; reactions are grouped by the KEGG pathway of their KEGG reaction, so a group may be only a fragment of its pathway.

617. D-mannose transport via PEP:Pyr PTS (periplasm)
   D-Mannose [periplasm] + Phosphoenolpyruvate [cytosol] -> D-Mannose 6-phosphate [cytosol] + Pyruvate [cytosol]
   Genes: NP_416910.1 or (NP_416331.1 and NP_416332.1 and NP_416333.4 and NP_416910.1 and NP_416911.1)

618. N  2 methyl 3 5 dinitrophenyl  4 methyl 3 5 dinitroaniline extrusion pump
   N 2 methyl 3 5 dinitrophenyl 4 methyl 3 5 dinitroaniline [cytosol] + H+ [periplasm] -> N 2 methyl 3 5 dinitrophenyl 4 methyl 3 5 dinitroaniline [extracellular space] + H+ [cytosol]
   Genes: NP_416578.2 and NP_416579.1

619. Melibiose transport via diffusion (extracellular to periplasm)
   Melibiose [extracellular space] <-> Melibiose [periplasm]
   Genes: NP_414776.1 or NP_415449.1 or NP_415895.1 or NP_416719.1 or YP_009518782.1

620. Melibiose transport in via symport (periplasm)
   H+ [periplasm] + Melibiose [periplasm] -> H+ [cytosol] + Melibiose [cytosol]
   Genes: NP_414877.1 or NP_418544.2

621. Melibiose transport in via antiport (periplasm)
   H+ [periplasm] + Melibiose [cytosol] -> H+ [cytosol] + Melibiose [periplasm]
   Genes: NP_416045.1 or NP_416174.1

622. Methanol transport via diffusion (extracellular to periplasm)
   Methanol [extracellular space] <-> Methanol [periplasm]
   Genes: NP_414776.1 or NP_415449.1 or NP_415895.1 or NP_416719.1 or NP_417096.1 or YP_009518782.1 or YP_026228.1 (can also be spontaneous)

623. Methanol reversible transport via diffusion (periplasm)
   Methanol [periplasm] <-> Methanol [cytosol]
   Genes: none (spontaneous)

624. D-methionine transport via ABC system
   ATP [cytosol] + H2O [cytosol] + D-Methionine [extracellular space] -> ADP [cytosol] + H+ [cytosol] + D-Methionine [cytosol] + Phosphate [cytosol]
   Genes: NP_414669.1 or NP_417920.1

625. D-methionine transport via diffusion (extracellular to periplasm)
   D-Methionine [extracellular space] <-> D-Methionine [periplasm]
   Genes: NP_414776.1 or NP_415449.1 or NP_415895.1 or NP_416719.1 or YP_009518782.1

626. D-methionine transport via ABC system (periplasm)
   ATP [cytosol] + H2O [cytosol] + D-Methionine [periplasm] -> ADP [cytosol] + H+ [cytosol] + D-Methionine [cytosol] + Phosphate [cytosol]
   Genes: NP_417920.1 or (NP_414739.1 and NP_414741.1) or (NP_414740.1 and NP_417920.1) or (NP_414739.1 and NP_414740.1 and NP_414741.1)

627. 1-O-methyl-Beta-D-glucuronate via diffusion (extracellular)
   1-O-methyl-Beta-D-glucuronate [extracellular space] <-> 1-O-methyl-Beta-D-glucuronate [periplasm]
   Genes: NP_414776.1 or NP_415449.1 or NP_415895.1 or NP_416719.1

628. 1-O-methyl-Beta-D-glucuronate transport via proton symport (periplasm)
   H+ [periplasm] + 1-O-methyl-Beta-D-glucuronate [periplasm] -> H+ [cytosol] + 1-O-methyl-Beta-D-glucuronate [cytosol]
   Genes: NP_416133.1

629. L-methionine S-oxide diffusion (extracellular)
   L-Methionine Sulfoxide [extracellular space] <-> L-Methionine Sulfoxide [periplasm]
   Genes: NP_414776.1 or NP_415449.1 or NP_415895.1 or NP_416719.1 or YP_009518782.1

630. L-methionine S-oxide transport via ABC system (periplasm)
   ATP [cytosol] + H2O [cytosol] + L-Methionine Sulfoxide [periplasm] -> ADP [cytosol] + H+ [cytosol] + L-Methionine Sulfoxide [cytosol] + Phosphate [cytosol]

631. L-methionine R-oxide diffusion (extracellular)
   L-methionine-R-sulfoxide [extracellular space] <-> L-methionine-R-sulfoxide [periplasm]
   Genes: NP_414776.1 or NP_415449.1 or NP_415895.1 or NP_416719.1 or YP_009518782.1

632. L-methionine R-oxide transport via ABC system (periplasm)
   ATP [cytosol] + H2O [cytosol] + L-methionine-R-sulfoxide [periplasm] -> ADP [cytosol] + H+ [cytosol] + L-methionine-R-sulfoxide [cytosol] + Phosphate [cytosol]

633. L methionine R oxide transport via ABC system
   ATP [cytosol] + H2O [cytosol] + L methionine R oxide [extracellular space] -> ADP [cytosol] + H+ [cytosol] + L methionine R oxide [cytosol] + Phosphate [cytosol]
   Genes: NP_417920.1

634. L methionine S oxide transport via ABC system
   ATP [cytosol] + H2O [cytosol] + L Methionine S oxide [extracellular space] -> ADP [cytosol] + H+ [cytosol] + L Methionine S oxide [cytosol] + Phosphate [cytosol]
   Genes: NP_417920.1

635. L-methionine transport via ABC system
   ATP [cytosol] + H2O [cytosol] + L-Methionine [extracellular space] -> ADP [cytosol] + H+ [cytosol] + L-Methionine [cytosol] + Phosphate [cytosol]
   Genes: NP_417920.1

636. L-methionine tranport out via proton antiport (periplasm)
   H+ [periplasm] + L-Methionine [cytosol] -> H+ [cytosol] + L-Methionine [periplasm]
   Genes: NP_416312.1 or NP_418565.1

637. L-methionine transport via ABC system (periplasm)
   ATP [cytosol] + H2O [cytosol] + L-Methionine [periplasm] -> ADP [cytosol] + H+ [cytosol] + L-Methionine [cytosol] + Phosphate [cytosol]
   Genes: NP_417920.1 or (NP_414739.1 and NP_414741.1) or (NP_414740.1 and NP_417920.1) or (NP_414739.1 and NP_414740.1 and NP_414741.1) or (NP_417736.2 and NP_417737.1 and YP_026209.1)

638. L-methionine transport via diffusion (extracellular to periplasm)
   L-Methionine [extracellular space] <-> L-Methionine [periplasm]
   Genes: NP_414776.1 or NP_415449.1 or NP_415895.1 or NP_416719.1 or YP_009518782.1

639. Myo-inositol phosphate transport via diffusion (extracellular to periplasm)
   Myo-Inositol hexakisphosphate [extracellular space] -> Myo-Inositol hexakisphosphate [periplasm]

640. S-methyl-L-methionine transport via diffusion (extracellular to periplasm)
   S-Methyl-L-methionine [extracellular space] <-> S-Methyl-L-methionine [periplasm]
   Genes: NP_414776.1 or NP_415449.1 or NP_415895.1 or NP_416719.1 or YP_009518782.1

641. S-methylmethionine permease (periplasm)
   H+ [periplasm] + S-Methyl-L-methionine [periplasm] -> H+ [cytosol] + S-Methyl-L-methionine [cytosol]
   Genes: NP_414794.4

642. Mannitol transport via PEP:Pyr PTS
   D-Mannitol [extracellular space] + Phosphoenolpyruvate [cytosol] -> D-Mannitol 1-phosphate [cytosol] + Pyruvate [cytosol]
   Genes: NP_416884.1 or YP_026278.1 or (NP_417673.1 and YP_026278.1)

643. Mannitol transport via diffusion (extracellular to periplasm)
   D-Mannitol [extracellular space] <-> D-Mannitol [periplasm]
   Genes: NP_414776.1 or NP_415449.1 or NP_415895.1 or NP_416719.1 or YP_009518782.1

644. Mannitol transport via PEP:Pyr PTS (periplasm)
   D-Mannitol [periplasm] + Phosphoenolpyruvate [cytosol] -> D-Mannitol 1-phosphate [cytosol] + Pyruvate [cytosol]
   Genes: NP_416910.1 or (NP_416910.1 and NP_416911.1 and NP_418056.1) or (NP_416910.1 and NP_416911.1 and NP_417408.1 and NP_417409.1) or (NP_416910.1 and NP_416911.1 and NP_417184.1 and YP_026180.1 and YP_026181.1)

645. Manganese transport via ABC system, EC 3.6.3.35
   ATP [cytosol] + H2O [cytosol] + Manganese [extracellular space] -> ADP [cytosol] + H+ [cytosol] + Manganese [cytosol] + Phosphate [cytosol]
   Genes: NP_415281.1 or NP_418482.1

646. Manganese (Mn+2) transport out via proton antiport (periplasm)
   H+ [periplasm] + Manganese [cytosol] -> H+ [cytosol] + Manganese [periplasm]
   Genes: NP_415273.1 or NP_418350.1

647. Manganese transport in via permease (no H+)
   Manganese [periplasm] -> Manganese [cytosol]
   Genes: NP_417512.1

648. Manganese transport in via permease (no H+)
   Manganese [cytosol] -> Manganese [periplasm]
   Genes: NP_416335.4

649. Manganese Mn2 transport via ABC system periplasm, EC 3.6.3.35
   ATP [cytosol] + H2O [cytosol] + Manganese [periplasm] -> ADP [cytosol] + H+ [cytosol] + Manganese [cytosol] + Phosphate [cytosol]
   Genes: NP_418808.1

650. Manganese (Mn+2) transport in via proton symport (periplasm)
   H+ [periplasm] + Manganese [periplasm] -> H+ [cytosol] + Manganese [cytosol]
   Genes: NP_416893.1

651. Manganese (Mn+2) transport via diffusion (extracellular to periplasm)
   Manganese [extracellular space] <-> Manganese [periplasm]
   Genes: NP_414776.1 or NP_415449.1 or NP_415895.1 or NP_416719.1 or NP_417096.1 or YP_009518782.1 or YP_026228.1

652. Molybdate transport via ABC system, EC 3.6.3.29
   ATP [cytosol] + H2O [cytosol] + Molybdate [extracellular space] -> ADP [cytosol] + H+ [cytosol] + Molybdate [cytosol] + Phosphate [cytosol]
   Genes: NP_416269.4 or NP_416270.1

653. Molybdate transport via diffusion (extracellular to periplasm)
   Molybdate [extracellular space] <-> Molybdate [periplasm]
   Genes: NP_414776.1 or NP_415449.1 or NP_415895.1 or NP_416719.1 or NP_417096.1 or YP_009518782.1 or YP_026228.1

654. Molybdate transport via ABC system (periplasm), EC 3.6.3.29
   ATP [cytosol] + H2O [cytosol] + Molybdate [periplasm] -> ADP [cytosol] + H+ [cytosol] + Molybdate [cytosol] + Phosphate [cytosol]
   Genes: NP_414796.2 or NP_415285.1 or (NP_415285.1 and NP_415286.1) or (NP_415284.1 and NP_415285.1 and NP_415286.1) or (NP_416917.1 and NP_416919.1 and NP_416920.1 and YP_026168.2) or (NP_416917.1 and NP_416919.1 and NP_418352.1 and YP_026168.2)

655. Murein polymerizing transglycosylase
   2 Undecaprenyl-diphospho-N-acetylmuramoyl-(N-acetylglucosamine)-L-ala-D-glu-meso-2,6-diaminopimeloyl-D-ala-D-ala [cytosol] -> 2 H+ [cytosol] + Two linked disacharide pentapeptide murein units (uncrosslinked, middle of chain) [periplasm] + 2 Undecaprenyl diphosphate [cytosol]
   Genes: NP_414691.1 or NP_415167.1 or NP_415587.1 or NP_417855.4 or (NP_414691.1 and NP_415587.1) or (NP_415587.1 and NP_417014.1) or (NP_415587.1 and NP_417855.4) or (NP_414631.1 and NP_414691.1 and NP_415587.1) or (NP_414631.1 and NP_415587.1 and NP_417014.1) or (NP_414631.1 and NP_415587.1 and NP_417675.1) or (NP_414631.1 and NP_415587.1 and NP_417855.4)

656. Murein polymerizing transglycosylase 2 (three linked units)
   Two linked disacharide pentapeptide murein units (uncrosslinked, middle of chain) [periplasm] + Undecaprenyl-diphospho-N-acetylmuramoyl-(N-acetylglucosamine)-L-ala-D-glu-meso-2,6-diaminopimeloyl-D-ala-D-ala [cytosol] -> H+ [cytosol] + Three linked disacharide pentapeptide murein units (uncrosslinked, middle of chain) [periplasm] + Undecaprenyl diphosphate [cytosol]
   Genes: NP_414691.1 or NP_415167.1 or NP_415587.1 or NP_417855.4 or (NP_414691.1 and NP_415587.1) or (NP_415587.1 and NP_417014.1) or (NP_415587.1 and NP_417855.4) or (NP_414631.1 and NP_414691.1 and NP_415587.1) or (NP_414631.1 and NP_415587.1 and NP_417014.1) or (NP_414631.1 and NP_415587.1 and NP_417675.1) or (NP_414631.1 and NP_415587.1 and NP_417855.4)

657. Methanesulfonate transport via diffusion (extracellular to periplasm)
   Methanesulfonate [extracellular space] <-> Methanesulfonate [periplasm]
   Genes: NP_414776.1 or NP_415449.1 or NP_415895.1 or NP_416719.1 or NP_417096.1 or YP_009518782.1 or YP_026228.1

658. Methanesulfonate transport via ABC system (periplasm)
   ATP [cytosol] + H2O [cytosol] + Methanesulfonate [periplasm] -> ADP [cytosol] + H+ [cytosol] + Methanesulfonate [cytosol] + Phosphate [cytosol]
   Genes: NP_415454.4 or NP_415456.4 or (NP_415453.1 and NP_415456.4) or (NP_415454.4 and NP_415456.4) or (NP_415453.1 and NP_415454.4 and NP_415456.4)

659. Nitrious oxide transport via diffusion (extracellular to periplasm)
   Nitrous oxide [extracellular space] <-> Nitrous oxide [periplasm]
   Genes: NP_414776.1 or NP_415449.1 or NP_415895.1 or NP_416719.1 or YP_009518782.1

660. Nitrious oxide transport (diffusion)
   Nitrous oxide [periplasm] <-> Nitrous oxide [cytosol]
   Genes: none (spontaneous)

661. Nicotinic acid transport via diffusion (extracellular to periplasm)
   Nicotinate [extracellular space] <-> Nicotinate [periplasm]
   Genes: NP_414776.1 or NP_415449.1 or NP_415895.1 or NP_416719.1 or YP_009518782.1

662. Nicotinic acid uptake (periplasm)
   Nicotinate [periplasm] -> Nicotinate [cytosol]

663. NADH dehydrogenase (ubiquinone-8 & 3 protons) (periplasm), EC 1.6.5.3
   4 H+ [cytosol] + NADH [cytosol] + Ubiquinone-8 [cytosol] -> 3 H+ [periplasm] + NAD+ [cytosol] + Ubiquinol-8 [cytosol]
   Genes: (NP_416782.1 and NP_416784.1 and NP_416785.1 and NP_416789.2 and NP_416790.1) or (NP_416780.1 and NP_416781.1 and NP_416782.1 and NP_416783.1 and NP_416784.1 and NP_416785.1 and NP_416787.1 and NP_416788.1 and NP_416789.2 and NP_416790.1 and NP_416791.3) or (NP_416779.2 and NP_416780.1 and NP_416781.1 and NP_416782.1 and NP_416783.1 and NP_416784.1 and NP_416785.1 and NP_416786.4 and NP_416787.1 and NP_416788.1 and NP_416789.2 and NP_416790.1) or (NP_416780.1 and NP_416781.1 and NP_416782.1 and NP_416783.1 and NP_416784.1 and NP_416785.1 and NP_416786.4 and NP_416787.1 and NP_416788.1 and NP_416789.2 and NP_416790.1 and NP_416791.3) or (NP_416779.2 and NP_416780.1 and NP_416781.1 and NP_416782.1 and NP_416783.1 and NP_416784.1 and NP_416785.1 and NP_416786.4 and NP_416787.1 and NP_416788.1 and NP_416789.2 and NP_416790.1 and NP_416791.3)

664. NADH: quinone oxidoreductas, NQR-type
   4 H+ [cytosol] + Sodium [cytosol] + NADH [cytosol] + Ubiquinone-8 [cytosol] -> 3 H+ [periplasm] + Sodium [periplasm] + NAD+ [cytosol] + Ubiquinol-8 [cytosol]
   Genes: NP_416149.1

665. NAabc
   ATP [cytosol] + H2O [cytosol] + Sodium [extracellular space] -> ADP [cytosol] + H+ [cytosol] + Sodium [cytosol] + Phosphate [cytosol]
   Genes: NP_415315.4

666. Sodium transport out via ABC system, EC 3.6.3.15, 3.6.3.7
   ATP [cytosol] + H2O [cytosol] + Sodium [cytosol] -> ADP [cytosol] + H+ [cytosol] + Sodium [extracellular space] + Phosphate [cytosol]
   Genes: YP_026225.1

667. Sodium proton antiporter (H:NA is 1.5) (periplasm)
   3 H+ [periplasm] + 2 Sodium [cytosol] -> 3 H+ [cytosol] + 2 Sodium [periplasm]
   Genes: NP_415704.1

668. Sodium proton antiporter (H:NA is 2) (periplasm)
   2 H+ [periplasm] + Sodium [cytosol] -> 2 H+ [cytosol] + Sodium [periplasm]
   Genes: NP_414560.1

669. Sodium transport out via proton antiport (cytoplasm to periplasm)
   H+ [periplasm] + Sodium [cytosol] -> H+ [cytosol] + Sodium [periplasm]
   Genes: NP_415363.1 or NP_415734.1 or NP_416687.1 or NP_418166.1

670. Sodium transport via diffusion (extracellular to periplasm)
   Sodium [extracellular space] <-> Sodium [periplasm]
   Genes: NP_414776.1 or NP_415449.1 or NP_415895.1 or NP_416719.1 or NP_417096.1 or YP_009518782.1 or YP_026228.1

671. Ammonia transport out via proton antiport
   H+ [periplasm] + Ammonium [cytosol] -> H+ [cytosol] + Ammonium [periplasm]
   Genes: NP_415709.2

672. Ammonia transport via diffusion (extracellular to periplasm)
   Ammonium [extracellular space] <-> Ammonium [periplasm]
   Genes: NP_414776.1 or NP_415449.1 or NP_415895.1 or NP_416719.1 or NP_417096.1 or YP_009518782.1 or YP_026228.1 (can also be spontaneous)

673. Ammonia reversible transport (periplasm)
   Ammonium [periplasm] <-> Ammonium [cytosol]
   Genes: NP_414985.1 (can also be spontaneous)

674. Nickel transport via diffusion (extracellular to periplasm)
   Nickel [extracellular space] <-> Nickel [periplasm]
   Genes: NP_414776.1 or NP_415449.1 or NP_415895.1 or NP_416719.1 or NP_417096.1 or YP_009518782.1 or YP_026228.1

675. Nickel (+2) transport in via permease (no H+)
   Nickel [periplasm] -> Nickel [cytosol]
   Genes: NP_418260.1

676. Nickle (Ni+2) ABC transporter (periplasm), EC 3.6.3.24
   ATP [cytosol] + H2O [cytosol] + Nickel [cytosol] -> ADP [cytosol] + H+ [cytosol] + Nickel [periplasm] + Phosphate [cytosol]
   Genes: NP_417926.1

677. Nickel transport via ABC system (uptake, periplasm), EC 3.6.3.24
   ATP [cytosol] + H2O [cytosol] + Nickel [periplasm] -> ADP [cytosol] + H+ [cytosol] + Nickel [cytosol] + Phosphate [cytosol]
   Genes: NP_418663.1 or (NP_417933.1 and NP_417934.1 and NP_417935.1 and NP_417936.1 and NP_417937.1)

678. Nickle (Ni+2) transport out via proton antiport (periplasm)
   H+ [periplasm] + Nickel [cytosol] -> H+ [cytosol] + Nickel [periplasm]
   Genes: NP_415273.1 or NP_418350.1

679. NMN transport via diffusion (extracellular to periplasm)
   NMN [extracellular space] <-> NMN [periplasm]
   Genes: NP_414776.1 or NP_415449.1 or NP_415895.1 or NP_416719.1 or YP_009518782.1

680. NMN permease (periplasm)
   NMN [periplasm] -> NMN [cytosol]
   Genes: NP_415272.1

681. Nitrate transport via diffusion (extracellular to periplasm)
   Nitrate [extracellular space] <-> Nitrate [periplasm]
   Genes: NP_414776.1 or NP_415449.1 or NP_415895.1 or NP_416719.1 or NP_417096.1 or YP_009518782.1 or YP_026228.1

682. Nitrate reductase (Ubiquinol-8)
   Nitrate [periplasm] + Ubiquinol-8 [cytosol] -> H2O [periplasm] + Nitrite [periplasm] + Ubiquinone-8 [cytosol]
   Genes: (NP_415512.1 and NP_416706.1 and NP_416707.4 and NP_416709.1 and NP_416710.1) or (NP_416706.1 and NP_416707.4 and NP_416708.1 and NP_416709.1 and NP_416710.1)

683. Nitrate transport via ABC system (periplasm), EC 3.6.3.26
   ATP [cytosol] + H2O [cytosol] + Nitrate [periplasm] -> ADP [cytosol] + H+ [cytosol] + Nitrate [cytosol] + Phosphate [cytosol]
   Genes: NP_415023.1

684. Nitrate transport in via proton symport (periplasm)
   H+ [periplasm] + Nitrate [periplasm] -> H+ [cytosol] + Nitrate [cytosol]
   Genes: NP_415012.1

685. Nitric oxide transport via diffusion (extracellular to periplasm)
   Nitric oxide [extracellular space] <-> Nitric oxide [periplasm]
   Genes: NP_414776.1 or NP_415449.1 or NP_415895.1 or NP_416719.1 or YP_009518782.1

686. NO transport (diffusion)
   Nitric oxide [periplasm] <-> Nitric oxide [cytosol]
   Genes: none (spontaneous)

687. Superoxide anion transport via diffusion (extracellular to periplasm)
   Superoxide anion [extracellular space] <-> Superoxide anion [periplasm]
   Genes: NP_414776.1 or NP_415449.1 or NP_415895.1 or NP_416719.1 or YP_009518782.1

688. Oxygen transport via diffusion (extracellular to periplasm)
   O2 [extracellular space] <-> O2 [periplasm]
   Genes: NP_414776.1 or NP_415449.1 or NP_415895.1 or NP_416719.1 or YP_009518782.1 (can also be spontaneous)

689. O2 transport via diffusion (periplasm)
   O2 [periplasm] <-> O2 [cytosol]
   Genes: none (spontaneous)

690. Oxaloacetate transport via diffusion extracellular to periplasm, EC 5.3.2.2
   Oxaloacetate [extracellular space] <-> Oxaloacetate [periplasm]
   Genes: NP_414776.1 or NP_415895.1 or NP_416719.1 or YP_009518782.1

691. Oxaloacetate transport via proton symport 2 H  periplasm
   2 H+ [periplasm] + Oxaloacetate [periplasm] -> 2 H+ [cytosol] + Oxaloacetate [cytosol]
   Genes: NP_417985.1

692. Octadecanoate transport via facilitated irreversible diffusion (extracellular to periplasm)
   Octadecanoate (n-C18:0) [extracellular space] -> Octadecanoate (n-C18:0) [periplasm]
   Genes: NP_416846.2

693. Fatty-acid-CoA ligase (octadecanoate transport via vectoral Co-A coupling)
   ATP [cytosol] + CoA [cytosol] + H+ [periplasm] + Octadecanoate (n-C18:0) [periplasm] -> AMP [cytosol] + H+ [cytosol] + Diphosphate [cytosol] + Stearoyl-CoA (n-C18:0CoA) [cytosol]
   Genes: NP_416216.5 or NP_416319.1

694. Octadecanoate transport via proton symport
   H+ [periplasm] + Octadecanoate (n-C18:0) [periplasm] -> H+ [cytosol] + Octadecanoate (n-C18:0) [cytosol]
   Genes: NP_416848.1

695. Octadecenoate (n-C18:1) transport via facilitated irreversible diffusion (extracellular to periplasm)
   Octadecenoate (n-C18:1) [extracellular space] -> Octadecenoate (n-C18:1) [periplasm]
   Genes: NP_416846.2

696. Fatty-acid-CoA ligase (octadecenoate transport via vectoral Co-A coupling)
   ATP [cytosol] + CoA [cytosol] + H+ [periplasm] + Octadecenoate (n-C18:1) [periplasm] -> AMP [cytosol] + H+ [cytosol] + Octadecenoyl-CoA (n-C18:1CoA) [cytosol] + Diphosphate [cytosol]
   Genes: NP_416216.5 or NP_416319.1

697. Octadecenoate transport via proton symport
   H+ [periplasm] + Octadecenoate (n-C18:1) [periplasm] -> H+ [cytosol] + Octadecenoate (n-C18:1) [cytosol]
   Genes: NP_416848.1

698. Octanoate transport via diffusion (extracellular to periplasm)
   Octanoate (n-C8:0) [extracellular space] <-> Octanoate (n-C8:0) [periplasm]
   Genes: NP_414776.1 or NP_415449.1 or NP_415895.1 or NP_416719.1 or YP_009518782.1

699. Fatty-acid-CoA ligase (octanoate transport via vectoral Co-A coupling)
   ATP [cytosol] + CoA [cytosol] + H+ [periplasm] + Octanoate (n-C8:0) [periplasm] -> AMP [cytosol] + H+ [cytosol] + Octanoyl-CoA (n-C8:0CoA) [cytosol] + Diphosphate [cytosol]
   Genes: NP_416216.5 or NP_416319.1

700. Orotate transport via diffusion (extracellular to periplasm)
   Orotate [extracellular space] <-> Orotate [periplasm]
   Genes: NP_414776.1 or NP_415449.1 or NP_415895.1 or NP_416719.1 or YP_009518782.1

701. Orotate transport via proton symport (2 H) (periplasm)
   2 H+ [periplasm] + Orotate [periplasm] -> 2 H+ [cytosol] + Orotate [cytosol]
   Genes: NP_417985.1

702. Oxalate:Formate antiporter (extracellular to periplasm)
   Oxalate [extracellular space] <-> Oxalate [periplasm]
   Genes: NP_417096.1 or YP_026228.1

703. Phosphatidate transport via ABC system (n-C12:0, periplasm)
   ATP [cytosol] + H2O [cytosol] + 1,2-didodecanoyl-sn-glycerol 3-phosphate [cytosol] -> ADP [cytosol] + H+ [cytosol] + 1,2-didodecanoyl-sn-glycerol 3-phosphate [periplasm] + Phosphate [cytosol]
   Genes: NP_414982.1 or NP_415434.1

704. Phosphatidate transport via ABC system (n-C14:0, periplasm)
   ATP [cytosol] + H2O [cytosol] + 1,2-ditetradecanoyl-sn-glycerol 3-phosphate [cytosol] -> ADP [cytosol] + H+ [cytosol] + 1,2-ditetradecanoyl-sn-glycerol 3-phosphate [periplasm] + Phosphate [cytosol]
   Genes: NP_414982.1 or NP_415434.1

705. Phosphatidate transport via ABC system (n-C14:1, periplasm)
   ATP [cytosol] + H2O [cytosol] + 1,2-ditetradec-7-enoyl-sn-glycerol 3-phosphate [cytosol] -> ADP [cytosol] + H+ [cytosol] + 1,2-ditetradec-7-enoyl-sn-glycerol 3-phosphate [periplasm] + Phosphate [cytosol]
   Genes: NP_414982.1 or NP_415434.1

706. Phosphatidate transport via ABC system (n-C16:0, periplasm)
   ATP [cytosol] + H2O [cytosol] + 1,2-dihexadecanoyl-sn-glycerol 3-phosphate [cytosol] -> ADP [cytosol] + H+ [cytosol] + 1,2-dihexadecanoyl-sn-glycerol 3-phosphate [periplasm] + Phosphate [cytosol]
   Genes: NP_414982.1 or NP_415434.1

707. Phosphatidate transport via ABC system (n-C16:1, periplasm)
   ATP [cytosol] + H2O [cytosol] + 1,2-dihexadec-9-enoyl-sn-glycerol 3-phosphate [cytosol] -> ADP [cytosol] + H+ [cytosol] + 1,2-dihexadec-9-enoyl-sn-glycerol 3-phosphate [periplasm] + Phosphate [cytosol]
   Genes: NP_414982.1 or NP_415434.1

708. Phosphatidate transport via ABC system (n-C18:0, periplasm)
   ATP [cytosol] + H2O [cytosol] + 1,2-dioctadecanoyl-sn-glycerol 3-phosphate [cytosol] -> ADP [cytosol] + H+ [cytosol] + 1,2-dioctadecanoyl-sn-glycerol 3-phosphate [periplasm] + Phosphate [cytosol]
   Genes: NP_414982.1 or NP_415434.1

709. Phosphatidate transport via ABC system (n-C18:1, periplasm)
   ATP [cytosol] + H2O [cytosol] + 1,2-dioctadec-11-enoyl-sn-glycerol 3-phosphate [cytosol] -> ADP [cytosol] + H+ [cytosol] + 1,2-dioctadec-11-enoyl-sn-glycerol 3-phosphate [periplasm] + Phosphate [cytosol]
   Genes: NP_414982.1 or NP_415434.1

710. Phenethylacetaldehyde transport via diffusion (extracellular to periplasm)
   Phenylacetaldehyde [extracellular space] <-> Phenylacetaldehyde [periplasm]
   Genes: NP_414776.1 or NP_415449.1 or NP_415895.1 or NP_416719.1 or YP_009518782.1

711. Phenylacetaldehyde transport via ABC system  periplasm
   ATP [cytosol] + H2O [cytosol] + Phenylacetaldehyde [periplasm] -> ADP [cytosol] + H+ [cytosol] + Phenylacetaldehyde [cytosol] + Phosphate [cytosol]
   Genes: NP_414982.1

712. Phenylacetic acid transport via outer membrane porin
   Phenylacetic acid [extracellular space] <-> Phenylacetic acid [periplasm]
   Genes: NP_414776.1 or NP_415449.1 or NP_415895.1 or NP_416719.1

713. Phosphatidylethanolamine transport via ABC system (n-C12:0, periplasm)
   ATP [cytosol] + H2O [cytosol] + Phosphatidylethanolamine (didodecanoyl, n-C12:0) [cytosol] -> ADP [cytosol] + H+ [cytosol] + Phosphatidylethanolamine (didodecanoyl, n-C12:0) [periplasm] + Phosphate [cytosol]
   Genes: NP_414982.1 or NP_415434.1

714. Phosphatidylethanolamine transport via ABC system (n-C14:0, periplasm)
   ATP [cytosol] + H2O [cytosol] + Phosphatidylethanolamine (ditetradecanoyl, n-C14:0) [cytosol] -> ADP [cytosol] + H+ [cytosol] + Phosphatidylethanolamine (ditetradecanoyl, n-C14:0) [periplasm] + Phosphate [cytosol]
   Genes: NP_414982.1 or NP_415434.1

715. Phosphatidylethanolamine transport via ABC system (n-C14:1, periplasm)
   ATP [cytosol] + H2O [cytosol] + Phosphatidylethanolamine (ditetradec-7-enoyl, n-C14:1) [cytosol] -> ADP [cytosol] + H+ [cytosol] + Phosphatidylethanolamine (ditetradec-7-enoyl, n-C14:1) [periplasm] + Phosphate [cytosol]
   Genes: NP_414982.1 or NP_415434.1

716. Phosphatidylethanolamine transport via ABC system (n-C16:0, periplasm)
   ATP [cytosol] + H2O [cytosol] + Phosphatidylethanolamine (dihexadecanoyl, n-C16:0) [cytosol] -> ADP [cytosol] + H+ [cytosol] + Phosphatidylethanolamine (dihexadecanoyl, n-C16:0) [periplasm] + Phosphate [cytosol]
   Genes: NP_414982.1 or NP_415434.1

717. Phosphatidylethanolamine transport via ABC system (n-C16:1, periplasm)
   ATP [cytosol] + H2O [cytosol] + Phosphatidylethanolamine (dihexadec-9enoyl, n-C16:1) [cytosol] -> ADP [cytosol] + H+ [cytosol] + Phosphatidylethanolamine (dihexadec-9enoyl, n-C16:1) [periplasm] + Phosphate [cytosol]
   Genes: NP_414982.1 or NP_415434.1

718. Phosphatidylethanolamine transport via ABC system (n-C18:0, periplasm)
   ATP [cytosol] + H2O [cytosol] + Phosphatidylethanolamine (dioctadecanoyl, n-C18:0) [cytosol] -> ADP [cytosol] + H+ [cytosol] + Phosphatidylethanolamine (dioctadecanoyl, n-C18:0) [periplasm] + Phosphate [cytosol]
   Genes: NP_414982.1 or NP_415434.1

719. Phosphatidylethanolamine transport via ABC system (n-C18:1, periplasm)
   ATP [cytosol] + H2O [cytosol] + Phosphatidylethanolamine (dioctadec-11-enoyl, n-C18:1) [cytosol] -> ADP [cytosol] + H+ [cytosol] + Phosphatidylethanolamine (dioctadec-11-enoyl, n-C18:1) [periplasm] + Phosphate [cytosol]
   Genes: NP_414982.1 or NP_415434.1

720. Phenylethanol extrusiont via ABC system
   ATP [cytosol] + H2O [cytosol] + Phenylethyl alcohol [cytosol] -> ADP [cytosol] + H+ [cytosol] + Phenylethyl alcohol [extracellular space] + Phosphate [cytosol]
   Genes: NP_415313.1

721. Phenethylamine transport via diffusion (extracellular to periplasm)
   Phenethylamine [extracellular space] <-> Phenethylamine [periplasm]
   Genes: NP_414776.1 or NP_415449.1 or NP_415895.1 or NP_416719.1 or YP_009518782.1

722. Phenyl ethylamine transport via ABC system  periplasm
   ATP [cytosol] + H2O [cytosol] + Phenethylamine [periplasm] -> ADP [cytosol] + H+ [cytosol] + Phenethylamine [cytosol] + Phosphate [cytosol]
   Genes: NP_414982.1

723. Penicillin transport via outer membrane porin
   Penicillin G C16H18N2O4S [extracellular space] <-> Penicillin G C16H18N2O4S [periplasm]
   Genes: NP_414776.1 or NP_415449.1 or NP_415895.1 or NP_416719.1

724. Phosphatidylglycerol transport via ABC system (n-C12:0, periplasm)
   ATP [cytosol] + H2O [cytosol] + Phosphatidylglycerol (didodecanoyl, n-C12:0) [cytosol] -> ADP [cytosol] + H+ [cytosol] + Phosphatidylglycerol (didodecanoyl, n-C12:0) [periplasm] + Phosphate [cytosol]
   Genes: NP_414982.1 or NP_415434.1

725. Phosphatidylglycerol transport via ABC system (n-C14:0, periplasm)
   ATP [cytosol] + H2O [cytosol] + Phosphatidylglycerol (ditetradecanoyl, n-C14:0) [cytosol] -> ADP [cytosol] + H+ [cytosol] + Phosphatidylglycerol (ditetradecanoyl, n-C14:0) [periplasm] + Phosphate [cytosol]
   Genes: NP_414982.1 or NP_415434.1

726. Phosphatidylglycerol transport via ABC system (n-C14:1, periplasm)
   ATP [cytosol] + H2O [cytosol] + Phosphatidylglycerol (ditetradec-7-enoyl, n-C14:1) [cytosol] -> ADP [cytosol] + H+ [cytosol] + Phosphatidylglycerol (ditetradec-7-enoyl, n-C14:1) [periplasm] + Phosphate [cytosol]
   Genes: NP_414982.1 or NP_415434.1

727. Phosphatidylglycerol transport via ABC system (n-C16:0, periplasm)
   ATP [cytosol] + H2O [cytosol] + Phosphatidylglycerol (dihexadecanoyl, n-C16:0) [cytosol] -> ADP [cytosol] + H+ [cytosol] + Phosphatidylglycerol (dihexadecanoyl, n-C16:0) [periplasm] + Phosphate [cytosol]
   Genes: NP_414982.1 or NP_415434.1

728. Phosphatidylglycerol transport via ABC system (n-C16:1, periplasm)
   ATP [cytosol] + H2O [cytosol] + Phosphatidylglycerol (dihexadec-9-enoyl, n-C16:1) [cytosol] -> ADP [cytosol] + H+ [cytosol] + Phosphatidylglycerol (dihexadec-9-enoyl, n-C16:1) [periplasm] + Phosphate [cytosol]
   Genes: NP_414982.1 or NP_415434.1

Subsystem: Transport reactions